Reaction: N(6)-[(R)-dihydrolipoyl]-L-lysyl-[protein] + succinyl-CoA = N(6)-[(R)-S(8)-succinyldihydrolipoyl]-L-lysyl-[protein] + CoA
Not balanced or not checked.
Compounds:
- N(6)-[(R)-dihydrolipoyl]-L-lysyl-[protein] (MNXM1090137; rheaG:10475)
- succinyl-CoA (MNXM1104774; chebi:57292), C25H35N7O19P3S, charge -5, SMILES CC(C)(COP(=O)([O-])OP(=O)([O-])OC[C@H]1O[C@@H](N2C=NC3=C2N=CN=C3N)[C@H](O)[C@@H]1OP(=O)([O-])[O-])[C@@H](O)C(=O)NCCC(=O)NCCSC(=O)CCC(=O)[O-]
- N(6)-[(R)-S(8)-succinyldihydrolipoyl]-L-lysyl-[protein] (MNXM1563526; rheaG:20092)
- CoA (MNXM727276; chebi:57287), C21H32N7O16P3S, charge -4, SMILES CC(C)(COP(=O)([O-])OP(=O)([O-])OC[C@H]1O[C@@H](N2C=NC3=C2N=CN=C3N)[C@H](O)[C@@H]1OP(=O)([O-])[O-])[C@@H](O)C(=O)NCCC(=O)NCCS

The same reaction in each source database:
- Rhea: N(6)-[(R)-dihydrolipoyl]-L-lysyl-[protein] + succinyl-CoA = N(6)-[(R)-S(8)-succinyldihydrolipoyl]-L-lysyl-[protein] + CoA

Names: dihydrolipoyllysine-residue succinyltransferase
EC numbers: 2.3.1.61 (dihydrolipoyllysine-residue succinyltransferase)
Source identifiers: Rhea 15213
MetaNetX MNXR165714
